Ligand: FST
Organism: Homo sapiens
Protein name: Follistatin

Receptors in cell-cell communication lists:
BMPR1B (Bone morphogenetic protein receptor type-1B): listed by CellTalkDB, EMBRACE (via LIANA), LIANA consensus, LRdb, NicheNet v2, OmniPath ligrecextra, Ramilowski 2015, iTALK; putative; PMID 32196115
BMPR2 (Bone morphogenetic protein receptor type-2): listed by CellTalkDB, EMBRACE (via LIANA), LIANA consensus, LRdb, NicheNet v2, OmniPath ligrecextra, Ramilowski 2015, iTALK; putative; PMID 32196115
HJV (Hemojuvelin): listed by CellTalkDB, EMBRACE (via LIANA), LIANA consensus, NicheNet v2, OmniPath ligrecextra; PMID 32196115
HFE2: listed by LRdb, Ramilowski 2015, iTALK; putative
GDF1 (Embryonic growth/differentiation factor 1): listed by OmniPath ligrecextra; stimulation
GDF3 (Growth/differentiation factor 3): listed by OmniPath ligrecextra; stimulation
INHA+INHBA: listed by OmniPath ligrecextra; inhibition
INHA+INHBB: listed by OmniPath ligrecextra; inhibition
INHBA (Inhibin beta A chain): listed by OmniPath ligrecextra; inhibition; PMID 16198295, 24627466, 7887917, 22267736, 17409095, 22037168
INHBA+INHBB: listed by OmniPath ligrecextra; inhibition
INHBB (Inhibin beta B chain): listed by OmniPath ligrecextra; inhibition
INHBC (Inhibin beta C chain): listed by OmniPath ligrecextra; inhibition
INHBE (Inhibin beta E chain): listed by OmniPath ligrecextra; inhibition; PMID 12242034
NODAL (Nodal homolog): listed by OmniPath ligrecextra; stimulation
TGFB1 (Transforming growth factor beta-1 proprotein): listed by OmniPath ligrecextra; stimulation
TGFB2 (Transforming growth factor beta-2 proprotein): listed by OmniPath ligrecextra; stimulation
TGFB3 (Transforming growth factor beta-3 proprotein): listed by OmniPath ligrecextra; stimulation